MNXR171140: 3,17-didehydrostemmadenine reductase

Reaction: NADP(+) + 17-dehydrostemmadenine = NADPH + 3,17-didehydrostemmadenine
Mass and charge balanced.
Compounds:
- NADP(+) (MNXM5; chebi:58349), C21H25N7O17P3, charge -3, SMILES NC(=O)C1=CC=C[N+]([C@@H]2O[C@H](COP(=O)([O-])OP(=O)([O-])OC[C@H]3O[C@@H](N4C=NC5=C4N=CN=C5N)[C@H](OP(=O)([O-])[O-])[C@@H]3O)[C@@H](O)[C@H]2O)=C1
- 17-dehydrostemmadenine (MNXM746788; chebi:142667), C21H24N2O3, charge 0, SMILES C/C=C1/CN2CCC3=C(NC4=C3C=CC=C4)[C@@](C=O)(C(=O)OC)[C@H]1CC2
- NADPH (MNXM738702; chebi:57783), C21H26N7O17P3, charge -4, SMILES NC(=O)C1=CN([C@@H]2O[C@H](COP(=O)([O-])OP(=O)([O-])OC[C@H]3O[C@@H](N4C=NC5=C4N=CN=C5N)[C@H](OP(=O)([O-])[O-])[C@@H]3O)[C@@H](O)[C@H]2O)C=CC1
- 3,17-didehydrostemmadenine (MNXM746789; chebi:142668), C21H23N2O3, charge 1, SMILES C/C=C1/C[N+]2=CC[C@@H]1[C@](C=O)(C(=O)OC)C1=C(CC2)C2=C(C=CC=C2)N1
EC numbers: 1.5.1.56 (3,17-didehydrostemmadenine reductase)

The same reaction in each source database:
- MetaCyc RXN-19984: intermediate II + NADP+ <= intermediate I + NADPH + H+
- Rhea 58560: 17-dehydrostemmadenine + NADP(+) = 3,17-didehydrostemmadenine + NADPH
